a holo-[L-phenylalanyl-carrier protein] (cpd48767) in ModelSEED biochemistry

formula C14H26N3O8PR2S, charge 0; SMILES *[NH2+][C@@H](COP(=O)([O-])OCC(C)(C)[C@@H](O)C(=O)NCCC(=O)NCCS)C(*)=O

MetaCyc Holo-Phenylalanine-Carrier-Proteins

Formed in:
- 7-carboxymellein + a phenylalanyl-[L-phenylalanyl-carrier protein] <=> H+ + ochratoxin B + a holo-[L-phenylalanyl-carrier protein] (rxn59536)
Consumed in:
- ATP + L-Phenylalanine + a holo-[L-phenylalanyl-carrier protein] <=> PPi + AMP + a phenylalanyl-[L-phenylalanyl-carrier protein] (rxn58304)